GABRA4+GABRB2+GABRD
Organism: Homo sapiens

Ligands in cell-cell communication lists:
- GABA (made or released through SLC32A1+GAD1): listed by CellPhoneDB v5; Signaling by GABA; ligand-receptor
- GABA (made or released through SLC32A1+GAD2): listed by CellPhoneDB v5; Signaling by GABA; ligand-receptor
- GABA (made or released through SLC6A1+GAD1): listed by CellPhoneDB v5; Signaling by GABA; ligand-receptor
- GABA (made or released through SLC6A1+GAD2): listed by CellPhoneDB v5; Signaling by GABA; ligand-receptor
- GABA (made or released through SLC6A11+GAD1): listed by CellPhoneDB v5; Signaling by GABA; ligand-receptor
- GABA (made or released through SLC6A11+GAD2): listed by CellPhoneDB v5; Signaling by GABA; ligand-receptor
- GABA (made or released through SLC6A12+GAD1): listed by CellPhoneDB v5; Signaling by GABA; ligand-receptor
- GABA (made or released through SLC6A12+GAD2): listed by CellPhoneDB v5; Signaling by GABA; ligand-receptor
- GABA (made or released through SLC6A13+GAD1): listed by CellPhoneDB v5; Signaling by GABA; ligand-receptor
- GABA (made or released through SLC6A13+GAD2): listed by CellPhoneDB v5; Signaling by GABA; ligand-receptor
- GABA (made or released through SLC6A6+GAD1): listed by CellPhoneDB v5; Signaling by GABA; ligand-receptor
- GABA (made or released through SLC6A6+GAD2): listed by CellPhoneDB v5; Signaling by GABA; ligand-receptor
- GABA (made or released through SLC6A8+GAD1): listed by CellPhoneDB v5; Signaling by GABA; ligand-receptor
- GABA (made or released through SLC6A8+GAD2): listed by CellPhoneDB v5; Signaling by GABA; ligand-receptor
- GAD1+SLC32A1: listed by OmniPath ligrecextra; PMID 23038269, 34417930
- GAD1+SLC6A1: listed by OmniPath ligrecextra; PMID 23038269, 34417930
- GAD1+SLC6A11: listed by OmniPath ligrecextra; PMID 23038269, 34417930
- GAD1+SLC6A12: listed by OmniPath ligrecextra; PMID 23038269, 34417930
- GAD1+SLC6A13: listed by OmniPath ligrecextra; PMID 23038269, 34417930
- GAD1+SLC6A6: listed by OmniPath ligrecextra; PMID 23038269, 34417930
- GAD1+SLC6A8: listed by OmniPath ligrecextra; PMID 23038269, 34417930
- GAD2+SLC32A1: listed by OmniPath ligrecextra; PMID 23038269, 34417930
- GAD2+SLC6A1: listed by OmniPath ligrecextra; PMID 23038269, 34417930
- GAD2+SLC6A11: listed by OmniPath ligrecextra; PMID 23038269, 34417930
- GAD2+SLC6A12: listed by OmniPath ligrecextra; PMID 23038269, 34417930
- GAD2+SLC6A13: listed by OmniPath ligrecextra; PMID 23038269, 34417930
- GAD2+SLC6A6: listed by OmniPath ligrecextra; PMID 23038269, 34417930
- GAD2+SLC6A8: listed by OmniPath ligrecextra; PMID 23038269, 34417930
- SLC32A1+GAD1: listed by CellChatDB v2; GABA-A signalling; non-protein signaling; PMID 34417930, 23038269
- SLC32A1+GAD2: listed by CellChatDB v2; GABA-A signalling; non-protein signaling; PMID 34417930, 23038269
- SLC6A1+GAD1: listed by CellChatDB v2; GABA-A signalling; non-protein signaling; PMID 34417930, 23038269
- SLC6A1+GAD2: listed by CellChatDB v2; GABA-A signalling; non-protein signaling; PMID 34417930, 23038269
- SLC6A11+GAD1: listed by CellChatDB v2; GABA-A signalling; non-protein signaling; PMID 34417930, 23038269
- SLC6A11+GAD2: listed by CellChatDB v2; GABA-A signalling; non-protein signaling; PMID 34417930, 23038269
- SLC6A12+GAD1: listed by CellChatDB v2; GABA-A signalling; non-protein signaling; PMID 34417930, 23038269
- SLC6A12+GAD2: listed by CellChatDB v2; GABA-A signalling; non-protein signaling; PMID 34417930, 23038269
- SLC6A13+GAD1: listed by CellChatDB v2; GABA-A signalling; non-protein signaling; PMID 34417930, 23038269
- SLC6A13+GAD2: listed by CellChatDB v2; GABA-A signalling; non-protein signaling; PMID 34417930, 23038269
- SLC6A6+GAD1: listed by CellChatDB v2; GABA-A signalling; non-protein signaling; PMID 34417930, 23038269
- SLC6A6+GAD2: listed by CellChatDB v2; GABA-A signalling; non-protein signaling; PMID 34417930, 23038269
- SLC6A8+GAD1: listed by CellChatDB v2; GABA-A signalling; non-protein signaling; PMID 34417930, 23038269
- SLC6A8+GAD2: listed by CellChatDB v2; GABA-A signalling; non-protein signaling; PMID 34417930, 23038269